Agonism, Estrogen receptor leads to Increased, ER binding to T.F. to DNA (non-classical pathway)
Key event relationship 3529, AOP-Wiki
Upstream event: Agonism, Estrogen receptor
Downstream event: Increased, ER binding to T.F. to DNA (non-classical pathway)

Part of:
- Estrogen receptor activation leading to breast cancer (AOP 200)